Spliceosome catalysis (branching)
KEGG network element N01972, Homo sapiens
Type: Reference

Definition:
Bact == DHX38+YJU2+CWC25+ISY1 -- DHX16 -> B*complex == EJC -- CWC25+YJU2 -> Ccomplex

Steps:
1. Bact ((RNU2-1+SF3B1+SF3B2+SF3B3+SF3B4+SF3B5+SF3B6+PHF5A+SF3A1+SF3A2+SF3A3+SNRPA1+SNRPB2+SNRPB+U2AF1+U2AF2+SNRPD3+SNRPD1+SNRPD2+SNRPE+SNRPF+SNRPG+RNU6-1+RNU5A-1, RNU5B-1+EFTUD2+SNRNP200+PRPF6+PRPF8+SNRNP40+TXNL4A+RNU6-1+PRPF38A+MFAP1+ZMAT2+WBP4+SART1+PPIH+SMU1+UBL5)+(PRPF19+CDC5L+BCAS2+PLRG1+CWC15+HSPA8+CTNNBL1)+(SNW1+XAB2+CRNKL1+PPIL1+PPIE+RBM22+BUD31+AQR)+DHX16+CWC22+RNF113A+CWC27+PLRG1+SNW1+CRNKL1+(BUD13+RBMX2+SNIP1)) forms a complex with DHX38+YJU2+CWC25+ISY1.
2. The complex is converted or moved to B*complex ((RNU2-1+SNRPA1+SNRPB2+SNRPB+U2AF1+U2AF2+SNRPD3+SNRPD1+SNRPD2+SNRPE+SNRPF+SNRPG+RNU6-1+RNU5A-1, RNU5B-1+EFTUD2+SNRNP200+PRPF6+PRPF8+SNRNP40+TXNL4A+RNU6-1+PRPF38A+MFAP1+ZMAT2+WBP4+SART1+PPIH+SMU1+UBL5)+(PRPF19+CDC5L+BCAS2+PLRG1+CWC15+HSPA8+CTNNBL1)+(SNW1+XAB2+CRNKL1+PPIL1+PPIE+RBM22+BUD31+AQR)+CWC22+PLRG1+SNW1+CRNKL1+(DHX38+YJU2+CWC25+ISY1)) by DHX16.
3. B*complex forms a complex with EJC (EIF4A3+CASC3+MAGOH, MAGOHB+RBM8A).
4. The complex is converted or moved to Ccomplex ((RNU2-1+SNRPA1+SNRPB2+SNRPB+U2AF1+U2AF2+SNRPD3+SNRPD1+SNRPD2+SNRPE+SNRPF+SNRPG+RNU6-1+RNU5A-1, RNU5B-1+EFTUD2+SNRNP200+PRPF6+PRPF8+SNRNP40+TXNL4A)+(PRPF19+CDC5L+BCAS2+CWC15+HSPA8+CTNNBL1)+XAB2+PPIL1+PPIE+RBM22+BUD31+AQR)+CWC22+PLRG1+SNW1+CRNKL1+(DHX38+YJU2+CWC25+ISY1)+(EIF4A3+CASC3+MAGOH, MAGOHB+RBM8A)) by CWC25+YJU2.

Genes:
- RNU2-1; RNA, U2 small nuclear 1 (GeneID 6066)
- SF3B1; splicing factor 3b subunit 1 (GeneID 23451)
- SF3B2; splicing factor 3b subunit 2 (GeneID 10992)
- SF3B3; splicing factor 3b subunit 3 (GeneID 23450)
- SF3B4; splicing factor 3b subunit 4 (GeneID 10262)
- SF3B5; splicing factor 3b subunit 5 (GeneID 83443)
- SF3B6; splicing factor 3b subunit 6 (GeneID 51639)
- PHF5A; PHD finger protein 5A (GeneID 84844)
- SF3A1; splicing factor 3a subunit 1 (GeneID 10291)
- SF3A2; splicing factor 3a subunit 2 (GeneID 8175)
- SF3A3; splicing factor 3a subunit 3 (GeneID 10946)
- SNRPA1; small nuclear ribonucleoprotein polypeptide A' (GeneID 6627)
- SNRPB2; small nuclear ribonucleoprotein polypeptide B2 (GeneID 6629)
- SNRPB; small nuclear ribonucleoprotein polypeptides B and B1 (GeneID 6628)
- U2AF1; U2 small nuclear RNA auxiliary factor 1 (GeneID 7307)
- U2AF2; U2 small nuclear RNA auxiliary factor 2 (GeneID 11338)
- SNRPD3; small nuclear ribonucleoprotein D3 polypeptide (GeneID 6634)
- SNRPD1; small nuclear ribonucleoprotein D1 polypeptide (GeneID 6632)
- SNRPD2; small nuclear ribonucleoprotein D2 polypeptide (GeneID 6633)
- SNRPE; small nuclear ribonucleoprotein polypeptide E (GeneID 6635)
- SNRPF; small nuclear ribonucleoprotein polypeptide F (GeneID 6636)
- SNRPG; small nuclear ribonucleoprotein polypeptide G (GeneID 6637)
- RNU6-1; RNA, U6 small nuclear 1 (GeneID 26827)
- RNU5A-1; RNA, U5A small nuclear 1 (GeneID 26831)
- RNU5B-1; RNA, U5B small nuclear 1 (GeneID 26832)
- EFTUD2; elongation factor Tu GTP binding domain containing 2 (GeneID 9343)
- SNRNP200; small nuclear ribonucleoprotein U5 subunit 200 (GeneID 23020)
- PRPF6; pre-mRNA processing factor 6 (GeneID 24148)
- PRPF8; pre-mRNA processing factor 8 (GeneID 10594)
- SNRNP40; small nuclear ribonucleoprotein U5 subunit 40 (GeneID 9410)
- TXNL4A; thioredoxin like 4A (GeneID 10907)
- PRPF38A; pre-mRNA processing factor 38A (GeneID 84950)
- MFAP1; microfibril associated protein 1 (GeneID 4236)
- ZMAT2; zinc finger matrin-type 2 (GeneID 153527)
- WBP4; WW domain binding protein 4 (GeneID 11193)
- SART1; spliceosome associated factor 1, recruiter of U4/U6.U5 tri-snRNP (GeneID 9092)
- PPIH; peptidylprolyl isomerase H (GeneID 10465)
- SMU1; SMU1 DNA replication regulator and spliceosomal factor (GeneID 55234)
- UBL5; ubiquitin like 5 (GeneID 59286)
- PRPF19; pre-mRNA processing factor 19 (GeneID 27339)
- CDC5L; cell division cycle 5 like (GeneID 988)
- BCAS2; BCAS2 pre-mRNA processing factor (GeneID 10286)
- PLRG1; pleiotropic regulator 1 (GeneID 5356)
- CWC15; CWC15 spliceosome associated protein (GeneID 51503)
- HSPA8; heat shock protein family A (Hsp70) member 8 (GeneID 3312)
- CTNNBL1; catenin beta like 1 (GeneID 56259)
- SNW1; SNW domain containing 1 (GeneID 22938)
- XAB2; XPA binding protein 2 (GeneID 56949)
- CRNKL1; crooked neck pre-mRNA splicing factor 1 (GeneID 51340)
- PPIL1; peptidylprolyl isomerase like 1 (GeneID 51645)
- PPIE; peptidylprolyl isomerase E (GeneID 10450)
- RBM22; RNA binding motif protein 22 (GeneID 55696)
- BUD31; BUD31 spliceosome associated protein (GeneID 8896)
- AQR; aquarius intron-binding spliceosomal factor (GeneID 9716)
- DHX16; DEAH-box helicase 16 (GeneID 8449)
- CWC22; CWC22 spliceosome associated protein (GeneID 57703)
- RNF113A; ring finger protein 113A (GeneID 7737)
- CWC27; CWC27 spliceosome associated cyclophilin (GeneID 10283)
- BUD13; BUD13 spliceosome associated protein (GeneID 84811)
- RBMX2; RNA binding motif protein X-linked 2 (GeneID 51634)
- SNIP1; Smad nuclear interacting protein 1 (GeneID 79753)
- DHX38; DEAH-box helicase 38 (GeneID 9785)
- YJU2; YJU2 splicing factor homolog (GeneID 55702)
- CWC25; CWC25 spliceosome associated protein (GeneID 54883)
- ISY1; ISY1 spliceosome associated protein (GeneID 57461)
- EIF4A3; eukaryotic translation initiation factor 4A3 (GeneID 9775)
- CASC3; CASC3 exon junction complex subunit (GeneID 22794)
- MAGOH; mago homolog, exon junction complex subunit (GeneID 4116)
- MAGOHB; mago homolog B, exon junction complex subunit (GeneID 55110)
- RBM8A; RNA binding motif protein 8A (GeneID 9939)

Network maps:
- Spliceosome (nt06547)

Pathways:
- Spliceosome (hsa03040)

References:
- Rogalska ME et al. Regulation of pre-mRNA splicing: roles in physiology and disease, and therapeutic prospects. Nat Rev Genet 24:251-269 (2023) doi:10.1038/s41576-022-00556-8
- Zhang X et al. Structure of the human activated spliceosome in three conformational states. Cell Res 28:307-322 (2018) doi:10.1038/cr.2018.14
- Wilkinson ME et al. RNA Splicing by the Spliceosome. Annu Rev Biochem 89:359-388 (2020) doi:10.1146/annurev-biochem-091719-064225
